OptFlux repository model iCY1106: Energy Metabolism:Methane metabolism
Organism: an organism that the file does not name
12 reactions and 11 genes.

1. catalase/peroxidase, EC 1.11.1.6
   hydrogen peroxide + methanol → 2 H2O + formaldehyde  (peroxisome)
   Genes: (MA-067-63) or (MA-153-498)

2. catalase/peroxidase, EC 1.11.1.6
   hydrogen peroxide + methanol → 2 H2O + formaldehyde  (mitochondrion)
   Genes: MA-153-498

3. catalase/peroxidase, EC 1.11.1.6
   hydrogen peroxide + methanol → 2 H2O + formaldehyde  (cytoplasm)
   Genes: MA-153-662

4. formaldehyde transketolase, EC 2.2.1.3
   d-glyceraldehyde 3-phosphate + glycerone ⇌ H+ + d-xylulose 5-phosphate + formaldehyde  (cytoplasm)
   Genes: (MA-067-64) or (MA-090-17)

5. ethanol degradation IV, EC 1.11.1.6
   ethanol + hydrogen peroxide → 2 H2O + acetaldehyde  (cytoplasm)
   Genes: MA-153-662

6. ethanol degradation IV, EC 1.11.1.6
   hydrogen peroxide + ethanol → 2 H2O + acetaldehyde  (mitochondrion)
   Genes: MA-067-63

7. ethanol degradation IV, EC 1.11.1.6
   hydrogen peroxide + ethanol → 2 H2O + acetaldehyde  (peroxisome)
   Genes: (MA-067-63) or (MA-153-498)

8. S-(hydroxymethyl)glutathione dehydrogenase, EC 1.1.1.284
   nad+ + s-(hydroxymethyl)glutathione → H+ + NADH + s-formylglutathione  (cytoplasm)
   Genes: MA-073-27

9. S-formylglutathione hydrolase, EC 3.1.2.12
   H2O + s-formylglutathione ⇌ H+ + glutathione + formate  (extracellular)
   Genes: MA-090-460

10. methylenetetrahydrofolate reductase [NAD(P)H], EC 1.5.1.20
   H+ + NADPH + 5,10-methylenetetrahydrofolate ⇌ NADP+ + 5-methyltetrahydrofolate  (cytoplasm)
   Genes: (MA-190-33) or (MA-334-201)

11. Glycerone kinase, EC 2.7.1.29
   adenosine 5'-triphosphate + glycerone → H+ + adenosine 5'-diphosphate + glycerone phosphate  (cytoplasm)
   Genes: MA-120-430

12. dimethylaniline N-oxidase, EC 1.14.13.8
   H+ + NADH + oxygen + Trimethylamine → H2O + nad+ + Trimethylamine N-oxide  (cytoplasm)
   Genes: MA-073-253

Genes: MA-067-63, MA-153-498, MA-153-662, MA-073-27, MA-090-460, MA-190-33, MA-334-201, MA-120-430, MA-073-253, MA-067-64, MA-090-17